METHIONINE AND CYSTEINE METABOLISM in Cricetulus griseus
Subsystem of iCHOv1, a genome-scale metabolic model of Cricetulus griseus. It holds 37 reactions and 24 genes.

1. 2-Aminoacrylate sulfotransferase (2AMACSULT)
   2-Aminoacrylate + NADPH + 3'-Phosphoadenylyl sulfate → L-Cysteate + NADP+ + Adenosine 3',5'-bisphosphate  (cytosol)

2. L-Cysteate:2-oxoglutarate aminotransferase (LCYSTAT), EC 2.6.1.1
   L-Cysteate + 2-Oxoglutarate ⇌ 3-Sulfopyruvate + L-Glutamate  (cytosol)
   Genes: Got1

3. L-sulfolactate dehydrogenase (NAD+) (SLDx), EC 1.1.1.310
   NAD+ + Sl L c ⇌ 3-Sulfopyruvate + H+ + NADH  (cytosol)
   Genes: Mdh1 or Mdh1b

4. Cysteine transaminase (CYSTA), EC 2.6.1.3, 2.6.1.1
   2-Oxoglutarate + L-Cysteine ⇌ L-Glutamate + Mercaptopyruvate  (cytosol)
   Genes: Got1

5. 3-Mercaptolactate:NAD+ oxidoreductase irreversible (MCLORi), EC 1.1.1.27
   H+ + Mercaptopyruvate + NADH ⇌ 3-Mercaptolactate + NAD+  (cytosol)
   Genes: LOC100770821 or Ldhb or Uevld or Ldha or LOC100751672

6. 3-mercaptolactate:cysteine reductase (MCLACCYSR)
   L-Cysteine + 3-Mercaptolactate + NAD+ → H+ + 3-mercaptolactate-cysteine disulfide + NADH  (cytosol)

7. 3-mercaptopyruvate sulfurtransferase (MCPST), EC 2.8.1.2
   Hydrogen cyanide + Mercaptopyruvate → H+ + Pyruvate + Thiocyanate  (cytosol)
   Genes: Mpst

8. 3-sulfino-alanine transaminase (irreversible) (3SALATAi), EC 2.6.1.1
   3-Sulfino-L-alanine + 2-Oxoglutarate + H+ → 3-Sulfinopyruvate + L-Glutamate  (cytosol)
   Genes: Got1

9. 3-sulfinopyruvate hydrolase (spotaneous reaction) (3SPYRSP), EC 3.13.1
   3-Sulfinopyruvate + H2O → H+ + Pyruvate + Sulfite  (cytosol)

10. Formation of sulfocysteine (SFCYSc)
   L-Cysteine + H+ + Sulfite ⇌ S-Sulfo-L-cysteine  (cytosol)

11. Sulfite oxidase (SULFOX), EC 1.8.2.1
   2 Ferricytochrome c [mitochondria] + H2O [cytosol] + Sulfite [cytosol] → 2 Ferrocytochrome C [mitochondria] + 2 H+ [cytosol] + Sulfate [cytosol]
   Genes: Suox

12. 3-sulfino-alanine transaminase (irreversible), mitochondrial (3SALATAim), EC 2.6.1.1
   3-Sulfino-L-alanine + 2-Oxoglutarate + H+ → 3-Sulfinopyruvate + L-Glutamate  (mitochondria)
   Genes: Got2

13. 3-sulfinopyruvate hydrolase (spotaneous reaction), mitochondrial (3SPYRSPm), EC 3.13.1
   3-Sulfinopyruvate + H2O → H+ + Pyruvate + Sulfite  (mitochondria)

14. Sulfite:oxygen oxidoreductase Sulfur metabolism EC:1.8.3.1 (r0142)
   H2O + O2 + Sulfite → Hydrogen peroxide + Sulfate  (mitochondria)

15. L-Cysteine:2-oxoglutarate aminotransferase (CYSTAm), EC 2.6.1.3, 2.6.1.1
   2-Oxoglutarate + L-Cysteine ⇌ L-Glutamate + Mercaptopyruvate  (mitochondria)
   Genes: Got2

16. Aspartate aminotransferase, cysteate forming, mitochondria (LCYSTATm), EC 2.6.1.1
   L-Cysteate + 2-Oxoglutarate ⇌ 3-Sulfopyruvate + L-Glutamate  (mitochondria)
   Genes: Got2

17. L-sulfolactate dehydrogenase (NAD+), mitochondrial (SLDxm), EC 1.1.1.310
   NAD+ + Sl L c ⇌ 3-Sulfopyruvate + H+ + NADH  (mitochondria)

18. Adenosylhomocysteinase (AHCi), EC 3.3.1.1
   S-Adenosyl-L-homocysteine + H2O ⇌ Adenosine + L-Homocysteine  (cytosol)
   Genes: Ahcy or Ahcyl1 or Ahcyl2

19. Cystathionine beta synthase (CYSTS), EC 4.2.1.22
   L-Homocysteine + L-Serine → L-Cystathionine + H2O  (cytosol)
   Genes: Cbs

20. Cystathionine g lyase (CYSTGL), EC 4.4.1.1
   L-Cystathionine + H2O → 2-Oxobutanoate + L-Cysteine + Ammonium  (cytosol)
   Genes: Cth

21. Glutathione:cystine oxidoreductase (CYSGLTH), EC 1.8.4.4
   L Cystine + 2 Reduced glutathione ⇌ 2 L-Cysteine + Oxidized glutathione  (cytosol)

22. NADPH:CoA-glutathione oxidoreductase EC:1.8.1.9 (r0027), EC 1.8.1.10
   2 L-Cysteine + NADP+ ⇌ L Cystine + H+ + NADPH  (cytosol)

23. L-Cystine Lysteine-lyase (deaminating) (CYSLYSL), EC 4.4.1.8, 4.4.1.1
   L Cystine + H2O → Ammonium + Pyruvate + Thiocysteine  (cytosol)

24. Methionine synthase (METS), EC 2.1.1.13
   5-Methyltetrahydrofolate + L-Homocysteine → H+ + L-Methionine + 5,6,7,8-Tetrahydrofolate  (cytosol)
   Genes: Mtr

25. Methionine adenosyltransferase (METAT), EC 2.5.1.6
   ATP + H2O + L-Methionine → S-Adenosyl-L-methionine + Phosphate + Diphosphate  (cytosol)
   Genes: Mat2a and Mat2b

26. N-Acyl-Aliphatic-L-Amino Acid Amidohydrolase (RE2640C), EC 3.5.1.14
   N-Acetylmethionine + H2O ⇌ Acetate + L-Methionine  (cytosol)
   Genes: LOC100765707

27. Arylesterase (RE1933C), EC 3.4.22.40
   Homocysteine thiolactone + H2O ⇌ H+ + L-Homocysteine  (cytosol)

28. DNA (cytosine-5-)-methyltransferase, nucleus (DNAMTn), EC 2.1.1.37
   S-Adenosyl-L-methionine + DNA → S-Adenosyl-L-homocysteine + DNA 5-methylcytosine + H+  (nucleus)
   Genes: Dnmt1 or Trdmt1 or LOC100751727 or Dnmt3a

29. Hypotaurine Oxidase, Extracellular (HYPTROXe)
   2 Hypotaurine; 2-Aminoethanesulfinic acid + O2 → 2 Taurine  (extracellular space)

30. Amino-Acid N-Acetyltransferase (RE2030M), EC 2.3.1.1
   Acetyl-CoA + L-Methionine ⇌ N-Acetylmethionine + CoA + H+  (mitochondria)

31. Amino-Acid N-Acetyltransferase (RE2223M)
   Acetyl-CoA + L-Cysteine ⇌ N-acetyl-L-cysteine + CoA + H+  (mitochondria)

32. RE2156 (RE2156M)
   Acetyl-CoA + L-Cystathionine ⇌ N-acetyl-L-cystathionine + CoA + H+  (mitochondria)

33. Phosphoadenylyl-sulfate reductase (thioredoxin) (PAPSR), EC 1.8.4.8
   3'-Phosphoadenylyl sulfate + Reduced thioredoxin → 2 H+ + Adenosine 3',5'-bisphosphate + Sulfite + Oxidized thioredoxin  (cytosol)

34. L-sulfolactate transport (cytosol to extracellular) (SLDt)
   Sl L c [cytosol] → Sl L c [extracellular space]

35. Virtual reaction/potential definition (r0001)
   S-Adenosylmethioninamine → 5-Methylthioadenosine + Adenosylmethioninamine-potential  (cytosol)

36. Putrescine:oxygen oxidoreductase (deaminating) Urea cycle and metabolism of amino groups EC:1.4.3.6 (r0281), EC 1.4.3.10, 1.4.3.22
   H2O + O2 + Putrescine → 4-Aminobutanal + Hydrogen peroxide + Ammonium  (extracellular space)

37. L-Serine hydro-lyase (adding homocysteine) Glycine, serine and threonine metabolism EC:4.2.1.22 (r0210)
   Hydrosulfide + H+ + L-Serine → L-Cysteine + H2O  (cytosol)
   Genes: Cbs

Genes: Got1, Got2, Ahcy, Ahcyl1, Ahcyl2, Cth, Cbs, Dnmt1, Trdmt1, LOC100751727, Dnmt3a, LOC100770821, Ldhb, Uevld, Ldha, LOC100751672, Mpst, Mat2a, Mat2b, Mtr, LOC100765707, Mdh1, Mdh1b, Suox